A compound

Properties
Formula: C11H18N2O2S
Exact mass: 242.1089
Mol weight: 242.34

Pathways
GABA-A receptor agonists/antagonists (map07230)

Classification
Anatomical Therapeutic Chemical (ATC) classification > N NERVOUS SYSTEM > N01 ANESTHETICS > N01A ANESTHETICS, GENERAL > N01AF Barbiturates, plain > N01AF03 this compound
Anatomical Therapeutic Chemical (ATC) classification > N NERVOUS SYSTEM > N05 PSYCHOLEPTICS > N05C HYPNOTICS AND SEDATIVES > N05CA Barbiturates, plain > N05CA19 this compound
Drug groups > Neuropsychiatric agent > DG01837  Barbiturate sedative-hypnotics > DG00790  this compound
Drug groups > Neuropsychiatric agent > DG01567  GABA-A receptor agonist > DG00790  this compound
Drug groups > Neuropsychiatric agent > DG02030  Anesthetics > DG02027  General anesthetics > DG02025  Barbiturate anesthetics > DG00790  this compound

Name of this compound: Thiopental
KEGG compound C07521

Comment
ATC code: N01AF03 N05CA19
Drug group: DG00790

Cross-references
CAS: 76-75-5
PubChem: 9724
ChEBI: 102166
NIKKAJI: J10.978I
